Thiaville2016 - Folate pathway model (PanB overexpression) (BioModels BIOMD0000000689)

Organism: Escherichia coli
Publication: PMID 27065985

Henry2016 Folate pathway model with induced PanB reaction
This model is described in the article:
Experimental and Metabolic Modeling Evidence for a Folate-Cleaving Side-Activity of Ketopantoate Hydroxymethyltransferase (PanB).
Thiaville JJ, Frelin O, García-Salinas C, Harrison K, Hasnain G, Horenstein NA, Díaz de la Garza RI, Henry CS, Hanson AD, de Crécy-Lagard V.
Front Microbiol 2016; 7: 431
Abstract:
Tetrahydrofolate (THF) and its one-carbon derivatives, collectively termed folates, are essential cofactors, but are inherently unstable. While it is clear that chemical oxidation can cleave folates or damage their pterin precursors, very little is known about enzymatic damage to these molecules or about whether the folate biosynthesis pathway responds adaptively to damage to its end-products. The presence of a duplication of the gene encoding the folate biosynthesis enzyme 6-hydroxymethyl-7,8-dihydropterin pyrophosphokinase (FolK) in many sequenced bacterial genomes combined with a strong chromosomal clustering of the folK gene with panB, encoding the 5,10-methylene-THF-dependent enzyme ketopantoate hydroxymethyltransferase, led us to infer that PanB has a side activity that cleaves 5,10-methylene-THF, yielding a pterin product that is recycled by FolK. Genetic and metabolic analyses of Escherichia coli strains showed that overexpression of PanB leads to accumulation of the likely folate cleavage product 6-hydroxymethylpterin and other pterins in cells and medium, and-unexpectedly-to a 46% increase in total folate content. In silico modeling of the folate biosynthesis pathway showed that these observations are consistent with the in vivo cleavage of 5,10-methylene-THF by a side-activity of PanB, with FolK-mediated recycling of the pterin cleavage product, and with regulation of folate biosynthesis by folates or their damage products.

Compartments: compartment (size 1)

Species
- H2-HMPt: symbol H2_HMPt; initial 3.315e-06; KEGG C01300; CHEBI:38797. 6-hydroxymethyldihydropterin
- ATP: initial 0.0096; fixed; KEGG C00002; CHEBI:15422
- H2-HMPterinPP: symbol H2_HMPterinPP; initial 1e-05; KEGG C01300; GO:0016310; CHEBI:38797. 6-hydroxymethyldihydropterin
- AMP: initial 0.00028; fixed; CHEBI:16027; KEGG C00020
- p-ABA: symbol p_ABA; initial 1e-05; CHEBI:17836; KEGG C00568
- PPi: initial 0.0005; fixed; KEGG C00013
- H2-Pteroate: symbol H2_Pteroate; initial 1e-05; CHEBI:38793; KEGG C00921
- L-Glutamate: symbol L_Glutamate; initial 0.000846; fixed; KEGG C00025; CHEBI:29987
- Phosphate: initial 0.01; fixed; CHEBI:26020
- ADP: initial 0.00056; fixed; KEGG C00008; CHEBI:16761
- DHF: initial 1e-05; CHEBI:57451; KEGG C00415
- L-serine: symbol L_serine; initial 6.8e-05; fixed; CHEBI:17822; KEGG C00065
- Glycine: initial 0.000277; fixed; KEGG C00037; CHEBI:15428
- NADP: initial 9.4e-07; fixed; KEGG C00006; CHEBI:25523
- NADPH: initial 9.4e-07; fixed; KEGG C00005; CHEBI:16474
- THF: initial 0.000169; KEGG C00101; CHEBI:67016
- CH2-THF: symbol CH2_THF; initial 8.47e-05; KEGG C00143; CHEBI:12071

Reactions
1. FolK: ATP + H2-HMPt => AMP + H2-HMPterinPP
   rate = compartment * k1 * ATP * H2_HMPt
   with k1 = 15.8
   UniProt P26281 folK, KEGG R03503
2. FolP: p-ABA + H2-HMPterinPP => PPi + H2-Pteroate
   rate = compartment * k1 * p_ABA * H2_HMPterinPP
   with k1 = 4000
   UniProt P0AC13 folP, KEGG R03067
3. FolC: L-Glutamate + ATP + H2-Pteroate => DHF + ADP + Phosphate
   rate = compartment * k1 * L_Glutamate * ATP * H2_Pteroate
   with k1 = 3602.18
   UniProt P08192 folC, KEGG R02237
4. GlyA: THF + L-serine <=> CH2-THF + Glycine
   rate = compartment * (k1 * THF * L_serine - k2 * CH2_THF * Glycine)
   with k1 = 4080, k2 = 2000
   UniProt P0A825 glyA, KEGG R00945
5. FolA: DHF + NADPH => NADP + THF
   rate = compartment * k1 * DHF * NADPH
   with k1 = 31170
   UniProt P0ABQ4 folA, KEGG R00939
6. PanB: CH2-THF => H2-HMPt + p-ABA
   rate = compartment * k1 * CH2_THF
   with k1 = 0.0121
   UniProt P31057 panB, KEGG R03066
7. p-ABA_production: (nothing) => p-ABA
   rate = compartment * Constant_flux__irreversible(v)
   with v = 1.66e-07
8. H2-HMPt_production: (nothing) => H2-HMPt
   rate = compartment * Constant_flux__irreversible(v)
   with v = 1.66e-07
9. THF_drain: THF => (nothing)
   rate = compartment * Henri_Michaelis_Menten__irreversible__1(Km, THF, V)
   with Km = 0.0001571, V = 1.243e-07
10. CH2-THF_drain: CH2-THF => (nothing)
   rate = compartment * Henri_Michaelis_Menten__irreversible__2(CH2_THF, Km, V)
   with Km = 5.921e-05, V = 1.726e-07

Functions
- Constant_flux__irreversible(v) = v
- Henri_Michaelis_Menten__irreversible__1(Km, THF, V) = V * THF / (Km + THF)
- Henri_Michaelis_Menten__irreversible__2(CH2_THF, Km, V) = V * CH2_THF / (Km + CH2_THF)